# Primary pigmented nodular adrenocortical disease
Organism: Homo sapiens
Source: DisGeNet, disease

Members (4):
- PDE11A, PDE8B, PRKACA, PRKAR1A